Reaction: UDP + 6-hydroxy-fluvastatin-glucuronide = UDP-alpha-D-glucuronate + 5-hydroxy-fluvastatin
Mass and charge balanced.
Compounds:
- UDP (MNXM1102128; chebi:58223), C9H11N2O12P2, charge -3, SMILES O=C1C=CN([C@@H]2O[C@H](COP(=O)([O-])OP(=O)([O-])[O-])[C@@H](O)[C@H]2O)C(=O)N1
- 6-hydroxy-fluvastatin-glucuronide (MNXM744473; biggM:6ohfvsglu), C30H33FNNaO11, charge 0, SMILES CC(C)N1C2=CC=CC(OC3OC(C(=O)O)C(O)C(O)C3O)=C2C(C2=CC=C(F)C=C2)=C1C=CC(O)CC(O)CC(=O)O[Na]
- UDP-alpha-D-glucuronate (MNXM1104890; chebi:58052), C15H19N2O18P2, charge -3, SMILES O=C1C=CN([C@@H]2O[C@H](COP(=O)([O-])OP(=O)([O-])O[C@H]3O[C@H](C(=O)[O-])[C@@H](O)[C@H](O)[C@H]3O)[C@@H](O)[C@H]2O)C(=O)N1
- 5-hydroxy-fluvastatin (MNXM744456; biggM:5ohfvs), C24H25FNNaO5, charge 0, SMILES CC(C)N1C2=CC=C(O)C=C2C(C2=CC=C(F)C=C2)=C1C=CC(O)CC(O)CC(=O)O[Na]

The same reaction in each source database:
- BiGG: H+ + UDP C9H11N2O12P2 + 6-hydroxy-fluvastatin-glucuronide = UDP-D-glucuronate + 5-hydroxy-fluvastatin

Names: Glucuronidation of 6-hydroxy-fluvastatin

Source identifiers: BiGG 6OHFVSGLUhc
MetaNetX MNXR154111
